Organism: Homo sapiens

Regulation collected from pathway and interaction resources:
- ATR (Serine/threonine-protein kinase ATR) acts on [this gene product] [SPIKE; PMID 17478428]
- MID1 (E3 ubiquitin-protein ligase MID1) inhibits [this gene product] [SIGNOR; PMID 28760657]
- Signalling regulators without a cited paper, each activates [this gene product]: FRK [Wang]
- Binding partners, no direction known: BRCA2 [BioGRID, HINT, HPRD; PMID 25486196, 11207365, 21399666]; CCDC102B [HuRI, IntAct; PMID 25416956, 32296183]; CCDC85B [HPRD, SPIKE; PMID 16189514]; CRYAA [HINT, IntAct; PMID 33961781, 32814053]; HMG20A [HINT, HuRI, IntAct; PMID 22570500, 26496610, 33961781, 32296183]; HNRNPL [HPRD, SPIKE; PMID 16169070]; KIF4A [HPRD, Lit-BM-17; PMID 12809554]; PHF21A [HINT, HPRD; PMID 15325272, 33961781]; TACC2 [HPRD, SPIKE; PMID 16169070]; VIM [HPRD, SPIKE; PMID 16169070]

Intercellular roles and location: intracellular

Target: HMG20B
Identifier: Q9P0W2
Protein name: SWI/SNF-related matrix-associated actin-dependent regulator of chromatin subfamily E member 1-related